Pathway figure: Fructose and the Liver
Paper: Fructose and the Liver. Pablo Muriel, et al. Int J Mol Sci. 2021 Jul;22(13):6969. PMC8267750, F4
Candidate Homo sapiens genes, from OCR of the figure and alias matching: MYD88, IL1B, NLRP3

Caption: Molecular mechanisms by which fructose induces nonalcoholic steatohepatitis. Increased intestinal permeability (“leaky gut”) and dysbiosis produced by high fructose intake promote lipopolysaccharide (LPS) translocation from the intestine to the portal blood to reach the liver. Then, LPS activates the Toll-like receptor (TLR)-4/MyD88 signaling pathway, inducing tumor necrosis factor-alpha (TNF-α) through the nuclear translocation of transcription nuclear factor kappa B (NF-κB), which reinforces the inflammatory process through NLRP3 inflammasome activation and the subsequent maturation of interleukin (IL)-1 beta (β), caspase 1, and IL-18. Additionally, TNF-α and caspase 1 promote sterol-responsive element-binding protein 1 c (SREBP1c) activation and nuclear factor E2-related factor 2 (Nrf2) inhibition, while IL-6 drives hepatic stellate cell (HSC) activation, an orchestrated interaction of various molecular factors, leading to oxidative stress, inflammation, steatosis, and fibrogenesis, which pave the way to nonalcoholic steatohepatitis (NASH) development.
